# beta-glucan degradation locus of Bacteroides cellulosilyticus (PUL0543)

Experimentally studied polysaccharide utilization locus (dbCAN-PUL).
Substrate: beta-glucan
Direction: degradation
Organism: Bacteroides cellulosilyticus
Genome: CP012801.1, 3131879-3145280
Loci: BcellWH2_02537-BcellWH2_02542
Evidence: RNA-Seq
PMID: 23976882
CAZyme families: GH2|CBM57,GH30_3,PL38|GH88
Paper: Effects of diet on resource utilization by a model human gut microbiota containing Bacteroides cellulosilyticus WH2, a symbiont with an extensive glycobiome. 23976882, PLoS Biol. 2013;11(8):e1001637. doi: 10.1371/journal.pbio.1001637. Epub 2013 Aug 20.

The human gut microbiota is an important metabolic organ, yet little is known about how its individual species interact, establish dominant positions, and respond to changes in environmental factors such as diet. In this study, gnotobiotic mice were colonized with an artificial microbiota comprising 12 sequenced human gut bacterial species and fed oscillating diets of disparate composition. Rapid, reproducible, and reversible changes in the structure of this assemblage were observed. Time-series microbial RNA-Seq analyses revealed staggered functional responses to diet shifts throughout the assemblage that were heavily focused on carbohydrate and amino acid metabolism. High-resolution shotgun metaproteomics confirmed many of these responses at a protein level. One member, Bacteroides cellulosilyticus WH2, proved exceptionally fit regardless of diet. Its genome encoded more carbohydrate active enzymes than any previously sequenced member of the Bacteroidetes. Transcriptional profiling indicated that B. cellulosilyticus WH2 is an adaptive forager that tailors its versatile carbohydrate utilization strategy to available dietary polysaccharides, with a strong emphasis on plant-derived xylans abundant in dietary staples like cereal grains. Two highly expressed, diet-specific polysaccharide utilization loci (PULs) in B. cellulosilyticus WH2 were identified, one with characteristics of xylan utilization systems. Introduction of a B. cellulosilyticus WH2 library comprising >90,000 isogenic transposon mutants into gnotobiotic mice, along with the other artificial community members, confirmed that these loci represent critical diet-specific fitness determinants. Carbohydrates that trigger dramatic increases in expression of these two loci and many of the organism's 111 other predicted PULs were identified by RNA-Seq during in vitro growth on 31 distinct carbohydrate substrates, allowing us to better interpret in vivo RNA-Seq and proteomics data. These results offer insight into how gut microbes adapt to dietary perturbations at both a community level and from the perspective of a well-adapted symbiont with exceptional saccharolytic capabilities, and illustrate the value of artificial communities.

Genes in order:

BcellWH2_02537, 1-1551 (+): CAZyme, GH30_3
BcellWH2_02538, 1602-2999 (+): hypothetical protein
BcellWH2_02539, 3042-6248 (+): transporter, TC 1.B.14.6.1
BcellWH2_02540, 6269-8245 (+): SusD family protein
BcellWH2_02541 (lacZ_13), 8384-11050 (+): CAZyme, GH2 + CBM57
BcellWH2_02542 (ugl_3), 11069-13402 (+): CAZyme, PL38 + GH88